A compound

Properties:
Formula: C24H34O7
Exact mass: 434.2305
Mol weight: 434.52

Classification:
Phytochemical compounds > Terpenoids > Triterpenoids (C30) > Dammarenes

This compound is Nigakilactone C.
KEGG compound C17029
Also called: Quassin

Cross-references:
CAS: 24148-78-5
PubChem: 96023508
ChEBI: 80871
J-GLOBAL: J34.231I
